GTP + NAD(+) = N(2)-(ADP-D-ribosyl)-GTP + nicotinamide + H(+)
Rhea reaction RHEA:71887

Left side:
- GTP [GTP(4−)]: CHEBI:37565; formula C10H12N5O14P3, charge -4; SMILES Nc1nc2c(ncn2[C@@H]2O[C@H](COP(=O)([O-])OP(=O)([O-])OP(=O)([O-])[O-])[C@@H](O)[C@H]2O)c(=O)[nH]1
- NAD(+) [NAD(1−)]: CHEBI:57540; formula C21H26N7O14P2, charge -1; SMILES NC(=O)c1ccc[n+]([C@@H]2O[C@H](COP(=O)([O-])OP(=O)([O-])OC[C@H]3O[C@@H](n4cnc5c(N)ncnc54)[C@H](O)[C@@H]3O)[C@@H](O)[C@H]2O)c1
Right side:
- N(2)-(ADP-D-ribosyl)-GTP [N2-(ADP-D-ribosyl)-GTP(6−)]: CHEBI:142719; formula C25H31N10O27P5, charge -6; SMILES Nc1ncnc2c1ncn2[C@@H]1O[C@H](COP(=O)([O-])OP(=O)([O-])OC[C@H]2OC(Nc3nc4c(ncn4[C@@H]4O[C@H](COP(=O)([O-])OP(=O)([O-])OP(=O)([O-])[O-])[C@@H](O)[C@H]4O)c(=O)[nH]3)[C@H](O)[C@@H]2O)[C@@H](O)[C@H]1O
- nicotinamide: CHEBI:17154; formula C6H6N2O, charge 0; SMILES NC(=O)c1cccnc1
- H(+) [hydron]: CHEBI:15378; formula H, charge 1; SMILES [H+]
Reaction SMILES (left to right): NC1=NC2=C(N=CN2[C@@H]2O[C@H](COP(=O)([O-])OP(=O)([O-])OP(=O)([O-])[O-])[C@@H](O)[C@H]2O)C(=O)N1.NC(=O)C1=CC=C[N+]([C@@H]2O[C@H](COP(=O)([O-])OP(=O)([O-])OC[C@H]3O[C@@H](N4C=NC5=C4N=CN=C5N)[C@H](O)[C@@H]3O)[C@@H](O)[C@H]2O)=C1>>NC1=NC=NC2=C1N=CN2[C@@H]1O[C@H](COP(=O)([O-])OP(=O)([O-])OC[C@H]2OC(NC3=NC4=C(N=CN4[C@@H]4O[C@H](COP(=O)([O-])OP(=O)([O-])OP(=O)([O-])[O-])[C@@H](O)[C@H]4O)C(=O)N3)[C@H](O)[C@@H]2O)[C@@H](O)[C@H]1O.NC(=O)C1=CC=CN=C1.[H+]
Status: approved, chemically balanced.

Enzymes curated in Swiss-Prot (1 proteins, 1 organisms):
- Streptomyces coelicolor (strain ATCC BAA-471 / A3(2) / M145): SCO5461, Guanine-specific ADP-ribosyl transferase (Q9L1E4; experimental; PMID:23212047)

Literature: PMID:23212047
